Organism: Homo sapiens
Source: UniProt family, family

Members (4):
- GTF2I, GTF2IRD1, GTF2IRD2, GTF2IRD2B

Category: TFII-I